Pathway figure: Inhibition of inflammation-induced EMT by PTs
Paper: The Nexus of Inflammation-Induced Epithelial-Mesenchymal Transition and Lung Cancer Progression: A Roadmap to Pentacyclic Triterpenoid-Based Therapies. Kirill V. Odarenko, et al. Int J Mol Sci. 2023 Dec;24(24). PMC10743660, F6
Text mining of the figure suggests these Homo sapiens genes: LRP5, LRP6, HMGB1, TLR4, EGFR, EGF, MYD88, TRAF6, APC, CTNNB1, SMAD2, SMAD3, PDK1, RHO, SKP2, RBX1, SKP1, CUL1, SMAD4, CDH1, SMURF1, JAK2, SYNPO, MTOR, STAT3, CDH2, TIMP1

Caption: Inhibition of inflammation-induced EMT by PTs. Lupane-, oleanane-, and ursane-type PTs exhibit a variety of EMT inhibition mechanisms. PTs inhibit TGF-β signaling pathways (UA, AA, celastrol, pristimerin, C DDO-Me) and the downstream SMAD (UA, AA, celastrol, β-peltoboykinolic acid, glycyrrhizin) and ERK (UA, UNA, OA) signaling axes. PT-induced disruption of integrin signaling involves integrin αVβ5 expression inhibition (UA) and activation of FAK and AKT (BA, SYK023). The blockade of F-actin polymerization by the lupane-type PTs BA and SYK023 is mediated by the downregulation of Synpo, which presumably activates Smurf1-dependent ubiquitination of RhoA. In contrast, BA disrupts the Skp2-SCF E3 ligase complex, thereby protecting E-cadherin from degradation. The ursane-type PTs UA and AA inhibit β-catenin through a GSK-β-dependent mechanism. The effect of UA on EMT is also associated with repression of the AEG-1 oncogene, which regulates several steps in the NF-κB signaling pathway, and inhibition of the EGFR signaling pathway. Glycyrrhizin inhibits EMT induced by HMGB1, a nuclear protein released from tumor cells (TLR4 and RAGE are shown as possible HMGB1 receptors due to uncertainty in the downstream pathway). Some triterpenoids have an unknown mechanism of action but regulate EMT-associated genes (SM, evoditrilone A, pristimerin). Downward (↓) and upward (↑) arrows indicate downregulation and upregulation of expression, respectively
